Target: DYNLRB1
Organism: Homo sapiens
Identifier: Q9NP97
Protein name: Dynein light chain roadblock-type 1

Regulation collected from pathway and interaction resources:
1. PRKACA (cAMP-dependent protein kinase catalytic subunit alpha) activates DYNLRB1 [PhosphoSite, SIGNOR, iPTMnet; PMID 23333499]
2. AR (Androgen receptor) regulates transcription of DYNLRB1 [HTRIdb; PMID 20610535]
3. Phosphorylation at Ser73 by PRKACA [PhosphoSite, SIGNOR; PMID 23333499]
4. Binding partners, no direction known: DYNC1I1 [HINT, HPRD, NetPath, SPIKE; PMID 33961781, 16189514, 12475967]; DYNC1I2 [HINT, IntAct; PMID 24986880, 29420470, 35271311, 36071160, 25416956]; DYNLRB1 [HINT, NetPath; PMID 16083906, 16970917, 29420470, 31451806, 36071160, 38454149, 12475967, 19711352]; MPHOSPH6 [HPRD, SPIKE; PMID 15231747, 16189514]; PALS2 [HPRD, SPIKE; PMID 15231747]

Intercellular roles and location: intracellular
NetPath pathways: Transforming growth factor beta (TGF-beta) receptor